Ortholog: quaternary ammonium compound-resistance protein SugE
KEGG ortholog K11741
Symbol: sugE

## Functional classification
- KEGG Orthology (KO) > Brite Hierarchies > Protein families: signaling and cellular processes > Transporters
- Transporters > Other transporters > Electrochemical potential-driven transporters

## Genes in model organisms
- Escherichia coli K-12 MG1655: gdx
- Bacillus subtilis subsp. subtilis 168: yvdR
- Pseudomonas aeruginosa PAO1: PA0786, PA1882, PA3265

## Cross-references
- COG: COG2076
- TC: 2.A.7.1

## References
- Bay DC and Turner RJ. Diversity and evolution of the small multidrug resistance protein family. BMC Evol Biol 9:140 (2009) PMID:19549332
- Chung YJ and Saier MH Jr. Overexpression of the Escherichia coli sugE gene confers resistance to a narrow range of quaternary ammonium compounds. J Bacteriol 184:2543-5 (2002) PMID:11948170
- He GX et al. SugE, a new member of the SMR family of transporters, contributes to antimicrobial resistance in Enterobacter cloacae. Antimicrob Agents Chemother 55:3954-7 (2011) PMID:21576447
